ferric citrate transport system permease protein
KEGG ortholog K23183
Symbol: fecC

Pathways
  ABC transporters (map02010)

Functional classification
  KEGG Orthology (KO) > Brite Hierarchies > Protein families: signaling and cellular processes > Transporters
  Transporters > ABC transporters, prokaryotic type > Metallic cation, iron-siderophore and vitamin B12 transporters > Ferric citrate transporter

Genes in model organisms
  Escherichia coli K-12 MG1655: fecC
  Bacillus subtilis subsp. subtilis 168: yfmD

Cross-references
  COG: COG0609
  TC: 3.A.1.14.1 3.A.1.14.8

References
  Staudenmaier H et al. Nucleotide sequences of the fecBCDE genes and locations of the proteins suggest a periplasmic-binding-protein-dependent transport mechanism for iron(III) dicitrate in Escherichia coli. J Bacteriol 171:2626-33 (1989) PMID:2651410
